LINC00470 (chromosome 18 open reading frame 2)
Signalling relations curated in SPIKE. Organism: Homo sapiens.

- Interacts with: USP8 (Y2H) [PMID 17711858]; STAMBP (Y2H) [PMID 17711858]